Pathway figure: Effect of HMBi addition on the beta-casein synthesis pathway
Paper: D-Methionine and 2-hydroxy-4-methylthiobutanoic acid i alter beta-casein, proteins and metabolites linked in milk protein synthesis in bovine mammary epithelial cells. Seung-Woo Jeon, et al. J Anim Sci Technol. 2022 May;64(3):481-499. PMC9184702, F7

Caption: HMBi, 2-hydroxy-4-methylthiobutanoic acid i; mTOR, mammalian target of rapamycin; S6K1, S6 kinase beta-1; AMPK, adenosine monophosphate kinase; EIF3A: eukaryotic translation initiation factor 3 subunit.
